# Chronic interstitial cystitis
Organism: Homo sapiens
Source: DisGeNet, disease

Members (3):
- CXCL10, CXCL11, CXCL9